Candidate Homo sapiens genes, from OCR of the figure and alias matching: GRB2, PTEN, PDK1, CTNNB1, BTK
Candidate Mus musculus genes, from OCR of the figure and alias matching: ras, Grb2, Pten, Pdk1, Ctnnb1, Btk

Caption: Mechanisms of activation of PI3K and downstream effectors. GCPRs and RTKs are upstream signals that control PI3K activation through direct interaction with the regulatory subunit of PI3K. Further, RTK can activate PI3K indirectly through Ras activation that in turn activates PI3K in a p110-dependent manner. Once activated, PI3K generates PIP3 that promotes AKT phosphorylation, which subsequently phosphorylates a large number of downstream targets to control cell survival, proliferation and apoptosis. Other PI3K effectors are TEC family tyrosine kinase, such as BTK, and GTPases of the Rho/Rac/cdc42 family. Activation of PI3K-AKT pathway is an important mechanism in the development of resistance to chemotherapy (through protection of drug-induced apoptosis []) and radiotherapy (through repair of radiation-induced DSBs [,]).
Paper: The Importance of Being PI3K in the RAS Signaling Network. Cristina Cuesta, et al. Genes (Basel). 2021 Jul;12(7):1094. PMC8303222, F2
Pathway figure: Importance of Being PI3K in the RAS Signaling Network
